Kyanoviridae glycosyltransferase
KEGG ortholog K26689

[Functional classification]
  KEGG Orthology (KO) > Not Included in Pathway or Brite > Unclassified: genetic information processing > Viral proteins
